Causal activity model. Organism: Danio rerio.

1. activity of sfpq [mutant phenotype: PMID 33771997]
   is causally upstream of or within regulation of mRNA processing [mutant phenotype: PMID 33771997]

Gene products: sfpq

Model: regulation of mRNA processing enabled by sfpq Drer